MNXR123966: calcium hydrogenphosphate:proton symport

Reaction: PMF (MNXM01) [side 1] + calcium hydrogenphosphate (MNXM153086) [side 1] = PMF (MNXM01) [side 2] + calcium hydrogenphosphate (MNXM153086) [side 2]
Mass and charge balanced. Transport between compartments.

The same reaction in each source database:
- MetaCyc TRANS-RXN-278 (calcium hydrogenphosphate:proton symport): calcium hydrogenphosphate [outside] + H+ [outside] <=> calcium hydrogenphosphate [inside] + H+ [inside]
